A synthetic lethal approach for compound and target identification in Staphylococcus aureus
A synthetic lethal approach for compound and target identification in Staphylococcus aureus. Lincoln Pasquina, et al. Nat Chem Biol. 2016 Jan;12(1):40-45. PMC4684722, F1

Wall teichoic acids (pathway and polymer highlighted in gold) are synthetically lethal with the proteins shown in red. Selected proteins that are not synthetically lethal with WTA synthesis are shown in gray.
